NRP1+PLXNA2
Organism: Homo sapiens
Identifier: complex of O14786_O75051

Regulation collected from pathway and interaction resources:
1. SEMA3A (Semaphorin-3A) acts on NRP1+PLXNA2 [CellChatDB, CellPhoneDB, HPMR, ICELLNET; PMID 27533782, 10934324, 23104057]
2. SEMA3B (Semaphorin-3B) acts on NRP1+PLXNA2 [CellChatDB; PMID 27533782]
3. SEMA3C (Semaphorin-3C) acts on NRP1+PLXNA2 [CellChatDB; PMID 27533782]
4. SEMA3D (Semaphorin-3D) acts on NRP1+PLXNA2 [CellChatDB; PMID 27533782]
5. SEMA4A (Semaphorin-4A) acts on NRP1+PLXNA2 [CellChatDB, Cellinker; PMID 27533782]
6. SEMA6A (Semaphorin-6A) acts on NRP1+PLXNA2 [CellPhoneDB, ICELLNET; PMID 25335892]

Intercellular roles and location: adhesion, cell adhesion, cell surface, extracellular, plasma membrane, plasma membrane transmembrane, receptor, transmembrane